Subunit: ZBTB48
Organism: Homo sapiens

Complexes listed under this subunit:
ZBTB48 x2 [PDB; PDB:5yj3]